Type: protein
Organism: Homo sapiens

Curated causal relations that act on it:
1. DYDC1 (DPY30 domain-containing protein 1) up-regulates the activity of [this protein] by binding.
  Evidence (PMID 19545932; Cricetulus griseus, CHO cell): DYDC1 and SH3P13 interact in vitro and in vivo. We recently demonstrated that SH3P13, a BAR domain-containing protein, assists in regulatingclathrin-coated vesicle traffic that is crucial for acrosome biogenesis during spermatogenesis

Regulated entity: SH3GL3
Identifier: Q99963
Protein name: Endophilin-A3